Candidate Homo sapiens genes, from OCR of the figure and alias matching: BAGE, OFCC1

Caption: Proposed pathway for biosynthesis of bagremycin and ferroverdin.
Paper: A Single Biosynthetic Gene Cluster Is Responsible for the Production of Bagremycin Antibiotics and Ferroverdin Iron Chelators. Loïc Martinet, et al. mBio. 2019 Jul-Aug;10(4):e01230-19. PMC6692506, F8
Pathway figure: Proposed pathway for biosynthesis of bagremycin and ferroverdin
